EC 1.4.1.9: leucine dehydrogenase (BRENDA) (part 2 of 4)
Reaction: L-leucine + H2O + NAD+ = 4-methyl-2-oxopentanoate + NH3 + NADH + H+

Ansorge, M.B.; Kula, M.R. Production of recombinant L-leucine dehydrogenase from Bacillus cereus in pilot scale using the runaway replication system E. coli[pIET98] (2000), Biotechnol. Bioeng., 68, 557-562.
Organisms: Bacillus cereus
Substrates and products: L-Leu + H2O + NAD+ <=> 4-methyl-2-oxopentanoate + NH3 + NADH
Cofactors: NAD+; NADH
Cloning: production of recombinant L-leucine dehydrogenase from Bacillus cereus in pilot scale using the runaway replication system Escherichia coli[pIET98]

Ohshima, T.; Nishida, N.; Bakthavatsalam, S.; Kataoka, K.; Takada, H.; Yoshimura, T.; Esaki, N.; Soda, K. The purification, characterization, cloning and sequencing of the gene for a halostable and thermostable leucine dehydrogenase from Thermoactinomyces intermedius (1994), Eur. J. Biochem., 222, 305-312.
Organisms: Thermoactinomyces intermedius
Substrates and products: 2-oxohexanoate + NH3 + NADH + H+ <=> L-norleucine + H2O + NAD+ (46% activity compared to 2-oxoisocaproate); 4-methyl-2-oxo-5,5,5-trifluoropentanoate + NH3 + NADH -> 2-amino-4-methyl-5,5,5-trifluoropentanoate + NAD+ + H2O; L-2-aminobutanoate + H2O + NAD+ -> 2-oxobutanoate + NH3 + NADH + H+; L-2-aminobutanoate + H2O + NAD+ <=> 2-oxobutanoate + NH3 + NADH + H+; L-Ile + H2O + NAD+ <=> 3-methyl-2-oxopentanoate + NH3 + NADH; L-Leu + H2O + NAD+ <=> 4-methyl-2-oxopentanoate + NH3 + NADH; L-Val + H2O + NAD+ <=> 3-methyl-2-oxobutanoate + NH3 + NADH
Cofactors: NAD+; NADH
KM: 0.042 mM for NADH; 0.36 mM for NAD+; 0.4 mM for L-Ile; 0.63 mM for 4-methyl-2-oxopentanoate; 0.91 mM for 2-oxopentanoate; 1.4 mM for 2-Oxohexanoate; 2 mM for L-Leu; 2.2 mM for 2-oxo-3-methylpentanoate; 2.4 mM for L-Val; 2.7 mM for 4-methyl-2-oxo-5,5,5-trifluoropentanoate; 2.8 mM for NADP+ (mutant enzyme D203A/I204R); 4.4 mM for 3-methyl-2-oxobutanoate; 7.2 mM for 2-oxobutanoate
Specific activity: 102 µmol/min/mg; 122 µmol/min/mg (recombinant enzyme)
Subunits: octamer (4 * 42000, SDS-PAGE)
Molecular weight: 42000 Da (4 * 42000, SDS-PAGE); 340000 Da (gel filtration)
pH optimum: 9 (reductive amination of 3-methyl-2-oxobutanoate); 9.3 (reductive amination of 2-oxo-3-methylpentanoate); 9.6 (reductive amination of 4-methyl-2-oxopentanoate); 10 (deamination of L-Val); 10.5 (deamination of L-Leu)
pH stability: 6-10.9 (50°C, 5 min, stable); 7.5 (70°C, 5 min, most stable at pH 7.5)
Thermal stability: 65 °C (10 min, retains its full activity); 70 °C (40 min, 3 M NaCl, less than 10% loss of activity); 75 °C (10 min, about 75% loss of activity)
Storage: 4°C, stable for over two years

Galkin, A.; Kulakova, L.; Ohshima, T.; Esaki, N.; Soda, K. Construction of a new leucine dehydrogenase with preferred specificity for NADP+ by site-directed mutagenesis of the strictly NAD+-specific enzyme (1997), Protein Eng., 10, 687-690.
Organisms: Thermoactinomyces intermedius
Substrates and products: L-Ile + H2O + NAD+ -> 3-methyl-2-oxopentanoate + NH3 + NADH; L-Leu + H2O + NAD+ <=> 4-methyl-2-oxopentanoate + NH3 + NADH; L-leucine + H2O + NADP+ <=> 4-methyl-2-oxopentanoate + NH3 + NADPH + H+
Cofactors: NAD+; NADH; NADP+ (wild-type enzyme is inactive, mutant enzyme D203A exhibits dual specificity for NAD+ and NADP+, mutant enzymes D203A/I204R and D203A/I204R/D210R show high affinity for NADP+)
KM: 0.4 mM for L-Ile; 2.5 mM for NADP+ (mutant D203A/I204R/D210R)
kcat: 13 s-1 for NADP+ (mutant enzyme D203A/I204R and D203A/I204R/D210R); 90 s-1 for NAD+ (wild-type enzyme)
Variants: D203A (dual specificity for NAD+ and NADP+); D203A/I204R (high affinity for NADP+); D203A/I204R/D210R (high affinity for NADP+)

Sekimoto, T.; Fukui, T.; Tanizawa, K. Role of the conserved glycyl residues located at the active site of leucine dehydrogenase from Bacillus stearothermophilus (1994), J. Biochem., 116, 176-182.
Organisms: Geobacillus stearothermophilus
Reaction and mechanism: L-leucine + H2O + NAD+ = 4-methyl-2-oxopentanoate + NH3 + NADH + H+ (ordered bi-ter mechanism, in which NAD+ and L-Leu are bound and NH4+, 2-oxoisohexanoate, and NADH are released in that order)
Substrates and products: L-Leu + H2O + NAD+ <=> 4-methyl-2-oxopentanoate + NH3 + NADH
Cofactors: NAD+; NADH
Inhibitors (-): 4-methylpentanoate (competitive inhibition of wild-type enzyme and mutant enzyme K80A); pyridoxal 5'-phosphate
Ki: 20 mM for 4-methylpentanoate (mutant enzyme G77A); 25 mM for 4-methylpentanoate (wild-type enzyme); 25 mM for 4-methylpentanoate (mutant enzyme G78A); 30 mM for 4-methylpentanoate (mutant enzyme G79A)
KM: 0.035 mM for NADH (wild-type enzyme); 0.038 mM for NADH (mutant enzyme G77A); 0.039 mM for NAD+ (mutant enzyme G77A); 0.054 mM for NADH (mutant enzyme G78A); 0.055 mM for NADH (mutant enzyme G79A); 0.059 mM for NAD+ (mutant enzyme G78A); 0.063 mM for NAD+ (wild-type enzyme); 0.071 mM for NAD+ (mutant enzyme G79A); 0.88 mM for 2-Oxoisohexanoate (wild-type enzyme); 3.5 mM for L-Leu (mutant enzyme G77A); 3.6 mM for L-Leu (mutant enzyme G79A); 4.3 mM for L-Leu (mutant enzyme G78A); 5.1 mM for L-Leu (wild-type enzyme); 5.5 mM for 2-Oxoisohexanoate (mutant enzyme G77A); 5.6 mM for 2-Oxoisohexanoate (mutant enzyme G79A); 7.7 mM for 2-Oxoisohexanoate (mutant enzyme G78A); 75 mM for NH4+ (wild-type enzyme); 210 mM for NH4+ (mutant enzyme G77A); 290 mM for NH4+ (mutant enzyme G79A); 750 mM for NH4+ (mutant enzyme G78A)
kcat: turnover numbers of wild-type enzyme and mutant enzymes
Variants: G77A (turnover numver in oxidative deamination of L-Leu is 36% of that of the wild-type enzyme. In reductive amination the turnover number is comparable to that of the wild-type enzyme. The Km-value for 2-oxoisohexanoate is 6.3fold higher and the Km-value for NH4+ is 2.8fold higher than that of the wild-type enzyme. Mutant enzyme shows lowered unfolding temperature compared with the wild-type enzyme. Faster degradation than wild-type enzyme after incubation at 37°C for 15 h with trypsin or subtilisin at a protease-to-substrate ratio of 1:1); G78A (turnover number in oxidative deamination of L-Leu is 5.4% of that of the wild-type enzyme. In reductive amination the turnover number is comparable to that of the wild-type enzyme. The Km-value for 2-oxoisohexanoate is 8.8fold higher and the Km-value for NH4+ is 10fold higher than that of the wild-type enzyme. Mutant enzyme shows lowered unfolding temperature compared with the wild-type enzyme. Faster degradation than wild-type enzyme after incubation at 37°C for 15 h with trypsin or subtilisin at a protease-to-substrate ratio of 1:1); G79A (turnover number in oxidative deamination of L-Leu is 40% of that of the wild-type enzyme. In reductive amination the turnover number is comparable to that of the wild-type enzyme. The Km-value for 2-oxoisohexanoate is 6.4fold higher and the Km-value for NH4+ is 3.9fold higher than that of the wild-type enzyme. Mutant enzyme shows lowered unfolding temperature compared with the wild-type enzyme)
Thermal stability: 53 °C (unfolding temperature of mutant enzyme G78A); 60 °C (unfolding temperature of mutant enzyme G77A); 76 °C (unfolding temperature of mutant enzyme G79A); 80 °C (unfolding temperature of the wild-type enzyme)
Stability: mutant enzymes G77A and G78A show faster degradation than wild-type enzyme after incubation at 37°C for 15 h with trypsin or subtilisin at a protease-to-substrate ratio of 1:1. Wild-type enzyme and mutant enzyme G79A are degraded at almost the same rate

Baker, P.J.; Turnbull, A.P.; Sedelnikova, S.E.; Stillman, T.J.; Rice, D.W. A role for quaternary structure in the substrate specificity of leucine dehydrogenase (1995), Structure, 3, 693-705.
Organisms: Lysinibacillus sphaericus
Substrates and products: L-Leu + H2O + NAD+ <=> 4-methyl-2-oxopentanoate + NH3 + NADH
Cofactors: NAD+ (the nicotinamide ring of the NAD+ cofactor binds deeply in the cleft that separates the two domains of each subunit); NADH

Kiba, N.; Oyama, Y.; Kato, A.; Furusawa, M. Postcolumn co-immobilized leucine dehydrogenase-NADH oxidase reactor for the determination of branched-chain amino acids by high-performance liquid chromatography with chemiluminescence detection (1996), J. Chromatogr. A, 724, 354-357.
Organisms: Geobacillus stearothermophilus
Substrates and products: L-Leu + H2O + NAD+ <=> 4-methyl-2-oxopentanoate + NH3 + NADH
Cofactors: NAD+; NADH
Application: analysis (postcolumn co-immobilized leucine dehydrogenase-NADH oxidase reactor for the determination of branched-chain amino acids by high-performance liquid chromatography with chemiluminescence detection)

Sekimoto, T.; Fukui, T.; Tanizawa, K. Involvement of conserved lysine 68 of Bacillus stearothermophilus leucine dehydrogenase in substrate binding (1994), J. Biol. Chem., 269, 7262-7266.
Organisms: Geobacillus stearothermophilus
Substrates and products: L-Leu + H2O + NAD+ <=> 4-methyl-2-oxopentanoate + NH3 + NADH
Cofactors: NAD+; NADH
KM: 0.021 mM for NADH (mutant enzyme K68R); 0.035 mM for NADH (wild-type enzyme); 0.053 mM for NADH (mutant enzyme K68A); 0.055 mM for NAD+ (mutant enzyme K68R); 0.063 mM for NAD+ (wild-type enzyme); 0.11 mM for NAD+ (mutant enzyme K68A); 0.88 mM for 2-Oxoisohexanoate (wild-type enzyme); 1.2 mM for 4-methyl-2-oxopentanoate (mutant enzyme K68R); 3.2 mM for L-Leu (mutant enzyme K68R); 5.1 mM for L-Leu (wild-type enzyme); 130 mM for L-Leu (mutant enzyme K68A); 140 mM for 4-methyl-2-oxopentanoate (mutant enzyme K68A)
kcat: turnover numbers of wild-type enzyme and mutant enzymes
Variants: K68A (nearly complete loss of activity in the oxidative deamination, marked increase in Km-values for both amino acid substrates and oxo acid substrates. An ionizable group in the wild-type enzyme with a pKa value of 10.1-10.7, which must be protonated for binding of substrate and competitive inhibitor with an alpha-carboxyl group, is unobservable in mutant enzyme); K68R (nearly complete loss of activity in the oxidative deamination. An ionizable group in the wild-type enzyme with a pKa value of 10.1-10.7, which must be protonated for binding of substrate and competitive inhibitor with an alpha-carboxyl group, is unobservable in mutant enzyme)
Purification: mutant enzymes K68A and K68R

Sekimoto, T.; Matsuyama, T.; Fukui, T.; Tanizawa, K. Evidence for lysine 80 as general base catalyst of leucine dehydrogenase (1993), J. Biol. Chem., 268, 27039-27045.
Organisms: Geobacillus stearothermophilus
Substrates and products: L-Leu + H2O + NAD+ <=> 4-methyl-2-oxopentanoate + NH3 + NADH
Cofactors: NAD+; NADH
Inhibitors (-): 4-methyl-2-pentanone (competitive inhibition of wild-type enzyme, noncompetitive inhibition of mutant enzyme K80A); 4-methylpentanoate
Ki: 25 mM for 4-methylpentanoate (wild-type enzyme); 33 mM for 4-methylpentanoate (mutant enzyme K80A); 140 mM for 4-methyl-2-pentanone (wild-type enzyme)
KM: 0.022 mM for NADH (mutant enzyme K80A); 0.034 mM for NAD+ (mutant enzyme K80Q); 0.035 mM for NADH (wild-type enzyme); 0.037 mM for NADH (mutant enzyme K80R); 0.045 mM for NADH (mutant enzyme K80Q); 0.063 mM for NAD+ (wild-type enzyme); 0.074 mM for NAD+ (mutant enzyme K80R); 0.14 mM for NAD+ (mutant enzyme K80A); 0.88 mM for 2-Oxoisohexanoate (wild-type enzyme); 0.99 mM for 2-Oxoisohexanoate (mutant enzyme K80R); 2.8 mM for NAD+ (mutant enzyme K80R); 3.7 mM for L-Leu (mutant enzyme K80A); 5.1 mM for L-Leu (wild-type enzyme); 9.8 mM for 2-Oxoisohexanoate (mutant enzyme K80A); 17 mM for NAD+ (mutant enzyme K80Q); 25 mM for 2-Oxoisohexanoate (mutant enzyme K80Q)
kcat: turnover numbers of wild-type enzyme and mutant enzymes
Variants: K80A (markedly reduced activity in oxidative deamination, nearly 90% of the wild-type activity in reductive amination. Km-value for 2-oxoisohexanoate is 11fold higher than that of the wild-type enzyme, Km-value for L-Leu is lower than that of the wild-type enzyme); K80Q (markedly reduced activity in oxidative deamination. Km-value for 2-oxoisohexanoate is 28fold higher than that of the wild-type enzyme, Km-value for L-Leu is about 3times larger than that of the wild-type enzyme); K80R (markedly reduced activity in oxidative deamination, 0.6% of the wild-type activity in reductive amination, Km-value for L-Leu is lower than that of the wild-type enzyme)
pH stability: 7-11.2 (25°C, 30 min, wild-type enzyme and mutant enzymes K80A, K80R and K80Q)
Thermal stability: 75 °C (unfolding temperature of mutant enzyme K80A); 79 °C (unfolding temperature of mutant enzyme K80R and K80Q); 80 °C (unfolding temperature of the wild-type enzyme)

Muranova, T.A.; Ruzheinikov, S.N.; Sedelnikova, S.E.; Baker, P.J.; Pasquo, A.; Galkin, A.; Esaki, N.; Ohshima, T.; Soda, K.; Rice, D.W. Crystallization and preliminary X-ray analysis of substrate complexes of leucine dehydrogenase from Thermoactinomyces intermedius (2002), Acta Crystallogr. Sect. D, 58, 1059-1062.
Organisms: Lysinibacillus sphaericus, Thermoactinomyces intermedius
Substrates and products: L-Leu + H2O + NAD+ <=> 4-methyl-2-oxopentanoate + NH3 + NADH [Lysinibacillus sphaericus, Thermoactinomyces intermedius]
Cofactors: NAD+ [Lysinibacillus sphaericus, Thermoactinomyces intermedius]; NADH [Lysinibacillus sphaericus, Thermoactinomyces intermedius]
Crystal structure: crystals of the binary complex with 4-methyl-2-oxopentanoate, hanging-drop vapour-diffusion method using PEG 4000 as precipitant [Thermoactinomyces intermedius]

Turnbull, A.P.; Ashford, S.R.; Baker, P.J.; Rice, D.W.; Rodgers, F.H.; Stillman, T.J.; Hanson, R.L. Crystallization and quaternary structure analysis of the NAD+-dependent leucine dehydrogenase from Bacillus sphaericus (1994), J. Mol. Biol., 236, 663-665.
Organisms: Lysinibacillus sphaericus
Substrates and products: L-Leu + H2O + NAD+ <=> 4-methyl-2-oxopentanoate + NH3 + NADH
Cofactors: NAD+; NADH
Crystal structure: hanging drop method of vapour diffusion, using ammonium sulfate as the precipitant

Oikawa, T.; Kataoka, K.; Jin, Y.; Suzuki, S.; Soda, K. Fragmentary form of thermostable leucine dehydrogenase of Bacillus stearothermophilus: its construction and reconstitution of active fragmentary enzyme (2001), Biochem. Biophys. Res. Commun., 280, 1177-1182.
Organisms: Geobacillus stearothermophilus
Substrates and products: L-Leu + H2O + NAD+ <=> 4-methyl-2-oxopentanoate + NH3 + NADH
Cofactors: NAD+; NADH
Variants: construction of a fragmentary enzyme form consisting of an N-terminal polypeptide fragment corresponding to the substrate-binding domain including an N-terminus, and a C-terminal fragment corresponding to the NAD+-binding domain
Thermal stability: 50 °C (60 min, enzyme retains more than 75% of its activity)

Gu, K.F.; Chang, M.S. Production of essential L-branched-chain amino acids in bioreactors containing artificial cells immobilized multienzyme system and dextran-NAD+ (1990), Biotechnol. Bioeng., 36, 263-269.
Organisms: Bacillus sp. (in: Bacteria)
Substrates and products: L-Leu + H2O + NAD+ <=> 4-methyl-2-oxopentanoate + NH3 + NADH
Cofactors: NAD+; NADH
Application: synthesis (production of L-Leu, L-Val and L-Ile by artificial cells containing a glucose dehydrogenase and leucine dehydrogenase)

Gu, K.F.; Chang, M.S. Conversion of ammonia or urea into essential amino acids, L-leucine, L-valine, and L-isoleucine, using artificial cells containing as immobilized multienzyme system and dextran-NAD+ (1990), Biotechnol. Appl. Biochem., 12, 227-236.
Organisms: Bacillus sp. (in: Bacteria)
Substrates and products: L-Leu + H2O + NAD+ <=> 4-methyl-2-oxopentanoate + NH3 + NADH
Cofactors: NAD+; NADH
Application: synthesis (conversion of ammonia or urea into essential amino acids, L-Leu, L-Val, and L-Ile, using artificial cells containing an immobilized multienzyme system that consists of EC 1.1.1.1, EC 1.4.1.9, EC 3.5.1.5 and dextran-NAD+)

Livesey, G.; Lund, P. Determination of branched-chain amino and keto acids with leucine dehydrogenase (1988), Methods Enzymol., 166, 3-10.
Organisms: Bacillus subtilis, Lysinibacillus sphaericus
Substrates and products: L-Ile + H2O + NAD+ <=> 3-methyl-2-oxopentanoate + NH3 + NADH [Bacillus subtilis, Lysinibacillus sphaericus]; L-Leu + H2O + NAD+ <=> 4-methyl-2-oxopentanoate + NH3 + NADH [Bacillus subtilis, Lysinibacillus sphaericus]; L-Val + H2O + NAD+ -> 3-methyl-2-oxobutanoate + NH3 + NADH [Bacillus subtilis, Lysinibacillus sphaericus]
Cofactors: NAD+ [Bacillus subtilis, Lysinibacillus sphaericus]; NADH [Bacillus subtilis, Lysinibacillus sphaericus]
Application: analysis (cheap and rapid determination of branched-chain amino and oxo acids) [Bacillus subtilis, Lysinibacillus sphaericus]

Morishita, Y.; Nakane, K.; Fukatsu, T.; Nakashima, N.; Tsuji, K.; Soya, Y.; Yoneda, K.; Asano, S.; Kawamura, Y. Kinetic assay of serum and urine for urea with use of urease and leucine dehydrogenase (1997), Clin. Chem., 43, 1932-11936.
Organisms: Bacillus subtilis
Substrates and products: L-Leu + H2O + NAD+ <=> 4-methyl-2-oxopentanoate + NH3 + NADH
Cofactors: NAD+; NADH
Application: analysis (assay of serum and urine for urea with use of urease and leucine dehydrogenase)

Kiba, N.; Muto, M.; Furusawa, M. High-performance liquid chromatographic determination of branched-chain alpha-keto acids in serum using immobilized leucine dehydrogenase as post-column reactor (1989), J. Chromatogr., 497, 236-242.
Organisms: Bacillus subtilis
Substrates and products: L-Leu + H2O + NAD+ <=> 4-methyl-2-oxopentanoate + NH3 + NADH
Cofactors: NAD+; NADH
Application: analysis (high-performance liquid chromatographic determination of branched-chain alpha-keto acids in serum using immobilized leucine dehydrogenase as post-column reactor)

Katoh, R.; Ngata, S.; Ozawa, A.; Ohshima, T.; Kamekura, M.; Misono, H. Purification and characterization of leucine dehydrogenase from an alkalophilic halophile, Natronobacterium magadii MS-3 (2003), J. Mol. Catal. B, 23, 231-238.
Organisms: Natrialba magadii, Natrialba magadii MS-3
Substrates and products: 2-ketobutyrate + NH3 + NADH -> L-2-aminobutyrate + H2O + NAD+ (70% of the activity with 2-ketoisocaproate) [Natrialba magadii, Natrialba magadii MS-3]; 2-ketocaproate + NH3 + NADH -> L-2-aminohexanoate + H2O + NAD+ (69% of the activity with 2-ketoisocaproate) [Natrialba magadii]; 2-ketoisocaproate + NH3 + NADH -> L-Ile + H2O + NAD+ [Natrialba magadii]; 2-ketoisovalerate + NH3 + NADH -> L-Val + H2O + NAD+ (150% of the activity with 2-ketoisocaproate) [Natrialba magadii]; 2-ketovalerate + NH3 + NADH -> L-norvaline + H2O + NAD+ (96% of the activity with 2-ketoisocaproate) [Natrialba magadii]; L-2-aminobutyrate + H2O + NAD+ -> 2-oxobutanoate + NH3 + NADH (32% of the activity with L-Leu) [Natrialba magadii]; L-Ile + H2O + NAD+ -> 3-methyl-2-oxopentanoate + NH3 + NADH (72% of the activity with L-Leu) [Natrialba magadii, Natrialba magadii MS-3]; L-Leu + H2O + NAD+ -> 4-methyl-2-oxopentanoate + NH3 + NADH [Natrialba magadii, Natrialba magadii MS-3]; L-norvaline + H2O + NAD+ -> 2-oxopentanoate + NH3 + NADH (7% the activity with L-Leu) [Natrialba magadii, Natrialba magadii MS-3]; L-Val + H2O + NAD+ -> 3-methyl-2-oxobutanoate + NH3 + NADH (59% of the activity with L-Leu) [Natrialba magadii, Natrialba magadii MS-3]; S-methyl-L-cysteine + H2O + NAD+ -> 3-methylthio-2-oxopropanoate + NH3 + NADH (19% the activity with L-Leu) [Natrialba magadii]
Cofactors: NAD+ [Natrialba magadii]; NADH [Natrialba magadii]
Metals and ions: CsCl (enzyme shows maximal activity in presence of more than 3 M salt) [Natrialba magadii]; KCl (enzyme shows maximal activity in presence of more than 3 M salt) [Natrialba magadii]; NaCl (enzyme shows maximal activity in presence of more than 3 M salt) [Natrialba magadii]; RbCl (enzyme shows maximal activity in presence of more than 4 M salt) [Natrialba magadii]
Inhibitors (-): AgNO3 (1 mM, complete) [Natrialba magadii]; HgCl2 (1 mM, complete) [Natrialba magadii]; NADH (competitive inhibition versus NAD+, noncompetitive inhibition with respect to L-Leu) [Natrialba magadii]
KM: 0.02 mM for NADH (pH 9.5, 30°C) [Natrialba magadii]; 0.48 mM for NAD+ (pH 9.5, 30°C) [Natrialba magadii]; 0.66 mM for L-Ile (pH 9.5, 30°C, in presence of 4 M NaCL) [Natrialba magadii]; 0.69 mM for L-Leu (pH 9.5, 30°C) [Natrialba magadii]; 0.71 mM for L-Val (pH 9.5, 30°C, in presence of 4 M NaCL) [Natrialba magadii]; 4 mM for 2-ketoisocaproate (pH 9.5, 30°C) [Natrialba magadii]; 220 mM for NH3 (pH 9.5, 30°C) [Natrialba magadii]
Specific activity: 1.92 µmol/min/mg [Natrialba magadii]
Subunits: hexamer (6 * 55000, at 2.5 M NaCl, dissociates into trimers and dimers in a lower concentration of salts, cetyltrimethylammonium-bromide-PAGE) [Natrialba magadii]
Molecular weight: 55000 Da (6 * 55000, at 2.5 M NaCl, dissociates into trimers and dimers in a lower concentration of salts, cetyltrimethylammonium-bromide-PAGE) [Natrialba magadii]; 330000 Da (gel filtration) [Natrialba magadii]
pH optimum: 9.5 (oxidative deamination of L-Leu and reductive amination of 2-ketoisocaproate, in presence of 3 M NaCl) [Natrialba magadii]
pH range: 8-10 (pH 8: about 30% of maximal activity, pH 10: about 70% of maximal activity, reductive amination of 2-ketoisocaproate) [Natrialba magadii]; 9-10.5 (pH 9: about 40% of maximal activity, pH 10.5: about 55% of maximal activity, oxidative deamination of L-Leu) [Natrialba magadii]
Temperature optimum: 65 °C [Natrialba magadii]
Thermal stability: 30 °C (2 months, 50% loss of activity in presence of 2.5 M NaCl) [Natrialba magadii]; 50 °C (1 h, stable in presence of 2.5 M NaCl or 2.5 M KCl) [Natrialba magadii]
Stability: enzyme requires a high concentration of salt for stability [Natrialba magadii]
Storage: 30°C, 2 months, 50% loss of activity in presence of 2.5 M NaCl [Natrialba magadii]

Katoh, R.; Nagata, S.; Misono, H. Cloning and sequencing of the leucine dehydrogenase gene from Bacillus sphaericus IFO 3525 and importance of the C-terminal region for the enzyme activity (2003), J. Mol. Catal. B, 23, 239-247.
Organisms: Lysinibacillus sphaericus
Protein: IFO 3525
Substrates and products: L-Val + H2O + NAD+ -> 3-methyl-2-oxobutanoate + NH3 + NADH
KM: 0.48 mM for NAD+ (native enzyme); 1.25 mM for NAD+ (mutant enzyme LeuDEL4); 3.3 mM for L-Leu (native enzyme); 3.8 mM for L-Val (native enzyme); 11 mM for L-Leu (mutant enzyme LeuDEL4); 25 mM for L-Val (mutant enzyme LeuDEL4)
Specific activity: 71.7 µmol/min/mg
Variants: LeuDEL4 (4 C-terminal amino acids deleted, mutant enzyme is a dimer)
Subunits: dimer (mutant enzyme LeuDEL4); octamer (8 * 43000, recombinant native enzyme, SDS-PAGE)
Molecular weight: 43000 Da (8 * 43000, recombinant native enzyme, SDS-PAGE); 82000 Da (mutant enzyme LeuDEL4, gel filtration); 340000 Da (recombinant native enzyme, gel filtration)
pH optimum: 10 (mutant enzyme LeuDEL4); 11 (native enzyme)
pH stability: 9.5 (mutant enzyme LeuDEL4 is stable); 9.5-10.5 (native enzyme is stable)
Thermal stability: 40 °C (stable up to, mutant enzyme LeuDEL4); 55 °C (stable up to, native enzyme)
Cloning: expression in Escherichia coli
Purification: recombinant enzyme

Kataoka, K.; Tanizawa, K. Alteration of substrate specificity of leucine dehydrogenase by site-directed mutagenesis (2003), J. Mol. Catal. B, 23, 299-309.
Organisms: Geobacillus stearothermophilus
Substrates and products: 2-keto-beta-methylvalerate + NH3 + NADH -> ? + H2O + NAD+ (as active as 2-ketoisocaproate, wild-type enzyme); 2-keto-gamma-methylthiobutanoate + NH3 + NADH -> L-Met + H2O + NAD+ (15% of the activity with 2-ketoisocaproate, wild-type enzyme); 2-ketobutyrate + NH3 + NADH -> L-2-aminobutyrate + H2O + NAD+ (47% of the activity with 2-ketoisocaproate, wild-type enzyme); 2-ketoisocaproate + NH3 + NADH -> L-Ile + H2O + NAD+; 2-ketovalerate + NH3 + NADH -> L-norvaline + H2O + NAD+ (86% of the activity with 2-ketoisocaproate, wild-type enzyme); 2-oxohexanoate + NH3 + NADH + H+ <=> L-norleucine + H2O + NAD+; L-Ile + H2O + NAD+ -> 3-methyl-2-oxopentanoate + NH3 + NADH (54% of the activity with L-Leu, wild-type enzyme); L-Leu + H2O + NAD+ -> 4-methyl-2-oxopentanoate + NH3 + NADH; L-Met + H2O + NAD+ -> 4-methylthio-2-oxobutyrate + NH3 + NADH + H+ (0.7% the activity with L-Leu, wild-type enzyme); L-norleucine + H2O + NAD+ -> ? + NH3 + NADH (14% the activity with L-Leu, wild-type enzyme); L-norvaline + H2O + NAD+ -> 2-ketovalerate + NH3 + NADH (56% the activity with L-Leu, wild-type enzyme); L-Phe + H2O + NAD+ -> phenylpyruvate + NH3 + NADH (no activity of wild-type enzyme activity with mutant enzymes A113G, A113G/V291L); L-Val + H2O + NAD+ -> 3-methyl-2-oxobutanoate + NH3 + NADH (39% of the activity with L-Leu, wild-type enzyme); phenylpyruvate + NH3 + NADH -> L-Phe + H2O + NAD+ (15% of the activity with 2-ketoisocaproate, wild-type enzyme)
Cofactors: NAD+; NADH
KM: 0.017 mM for NADH (mutant enzyme A113A/V291L); 0.035 mM for NADH (wild-type enzyme); 0.042 mM for NADH (mutant enzyme A113A); 0.063 mM for NAD+ (wild-type enzyme); 0.076 mM for NAD+ (mutant enzyme A113A); 0.28 mM for NAD+ (mutant enzyme A113A/V291L); 0.88 mM for alpha-keto-isocaproate (wild-type enzyme); 1.4 mM for L-Leu (mutant enzyme A113A); 1.7 mM for alpha-keto-isocaproate (mutant enzyme A113A); 2 mM for 2-Oxohexanoate (mutant enzyme A113A); 2.4 mM for L-Ile (wild-type enzyme); 3.8 mM for alpha-keto-beta-methylvalerate (wild-type enzyme); 4.1 mM for L-norleucine (mutant enzyme A113A); 4.4 mM for L-norleucine (wild-type enzyme); 4.7 mM for 2-Oxohexanoate (wild-type enzyme); 5.1 mM for L-Leu (wild-type enzyme); 7.1 mM for phenylpyruvate (mutant enzyme A113A); 7.8 mM for L-norvaline (wild-type enzyme); 7.8 mM for L-Ile (mutant enzyme A113A); 9.4 mM for alpha-keto-beta-methylvalerate (mutant enzyme A113A); 9.9 mM for phenylpyruvate (mutant enzyme A113A/V291L); 24 mM for L-norleucine (mutant enzyme A113A/V291L); 27 mM for L-norvaline (mutant enzyme A113A); 28 mM for 2-Oxohexanoate (mutant enzyme A113A/V291L); 30 mM for alpha-keto-isocaproate (mutant enzyme A113A/V291L); 31 mM for L-Phe (mutant enzyme A113A); 33 mM for L-Ile (mutant enzyme A113A/V291L); 35 mM for L-Leu (mutant enzyme A113A/V291L); 66 mM for L-Phe (mutant enzyme A113A/V291L); 69 mM for alpha-keto-beta-methylvalerate (mutant enzyme A113A/V291L); 70 mM for L-norvaline (mutant enzyme A113A/V291L)
kcat: 0.29 s-1 for L-norvaline (mutant enzyme A113A/V291L); 0.6 s-1 for L-norleucine (mutant enzyme A113A/V291L); 0.74 s-1 for L-Leu (mutant enzyme A113A/V291L); 0.8 s-1 for L-Phe (mutant enzyme A113A); 1.3 s-1 for L-norleucine (wild-type enzyme); 1.4 s-1 for L-Phe (mutant enzyme A113A/V291L); 1.4 s-1 for L-Ile (mutant enzyme A113A/V291L); 2-8 s-1 for L-Ile (wild-type enzyme); 2.8 s-1 for L-Leu (mutant enzyme A113A); 7.7 s-1 for L-norvaline (mutant enzyme A113A); 9.9 s-1 for phenylpyruvate (mutant enzyme A113A/V291L); 13 s-1 for L-norvaline (wild-type enzyme); 18 s-1 for L-norleucine (mutant enzyme A113A); 22 s-1 for phenylpyruvate (mutant enzyme A113A); 23 s-1 for L-Ile (mutant enzyme A113A); 24 s-1 for 2-Oxohexanoate (mutant enzyme A113A/V291L); 29 s-1 for alpha-keto-isocaproate (mutant enzyme A113A/V291L); 37 s-1 for alpha-keto-beta-methylvalerate (mutant enzyme A113A/V291L); 50 s-1 for L-Leu (wild-type enzyme); 94 s-1 for alpha-keto-isocaproate (mutant enzyme A113A); 110 s-1 for 2-Oxohexanoate (wild-type enzyme); 140 s-1 for 2-Oxohexanoate (mutant enzyme A113A); 235 s-1 for alpha-keto-beta-methylvalerate (mutant enzyme A113A); 280 s-1 for alpha-keto-beta-methylvalerate (wild-type enzyme); 280 s-1 for alpha-keto-isocaproate (wild-type enzyme)
Variants: A113G (mutant enzyme with altered substrate specificity. 17.9fold decrease in turnover number for L-Leu, 1.2fold decrease in turnover-number for L-Ile, 13.8fold increase in turnover number of L-norleucine, 1.7fold decrease in turnover-number for L-norvaline, 3fold decrease in turnover number for alpha-keto-isocaproate, 1.2fold decrease in turnover number for alpha-ketocaproate, 1.3fold increase in turnover number for alpha-ketocaproate, 3.6fold decrease in Km-value for L-Leu, 3.3fold increase in Km-value for L-Ile, 1.1fold decrease in Km-value for L-norleucine, 3.5fold increase in Km-value for L-norvaline, 1.9fold increase in Km-value for alpha-keto-isocaproate, 2.5fold increase in Km-value for alpha-keto-beta-methylvalerate, 2.4fold decrease in Km-value for alpha-ketocaproate, 1.2fold increase in Km-value for NAD+, 1.2fold increase in Km-value for NADH as compared to wild-type enzyme. L-Ethionine and L-Phe are not substrates of the wild-type enzyme but are deaminated by mutant enzyme. Phenylpyruvate is not a substrate of the wild-type enzyme, but is aminated by mutant enzyme); A113G/V291L (mutant enzyme with altered substrate specificity. 67.6fold decrease in turnover number for L-Leu, 20fold decrease in turnover-number for L-Ile, 2.2fold decrease in turnover number of L-norleucine, 44.8fold decrease in turnover-number for L-norvaline, 9.7fold decrease in turnover number for alpha-keto-isocaproate, 7.6fold decrease in turnover number for alpha-ketocaproate, 4.6fold decrease in turnover number for alpha-ketocaproate, 6.9fold increase in Km-value for L-Leu, 13.8fold increase in Km-value for L-Ile, 5.5fold increase in Km-value for L-norleucine, 9fold increase in Km-value for L-norvaline, 34fold increase in Km-value for alpha-keto-isocaproate, 18.2fold increase in Km-value for alpha-keto-beta-methylvalerate, 6fold increase in Km-value for alpha-ketocaproate, 4.4fold increase in Km-value for NAD+, 2fold decrease in Km-value for NADH as compared to wild-type enzyme. L-Ethionine and L-Phe are not substrates of the wild-type enzyme but are deaminated by mutant enzyme. Phenylpyruvate is not a substrate of the wild-type enzyme, but is aminated by mutant enzyme)
Purification: recombinant enzyme
Names used: LeuDH

Bradshaw, C.W.; Wong, C.H.; Hummel, W.; Kula, M.R. Enzyme-catalyzed asymetric synthesis of (S)-2-amino-4-phenylbutanoic acid and (R)-2-hydroxy-4-phenylbutanoic acid (1991), Bioorg. Chem., 19, 29-39.
Organisms: Lysinibacillus sphaericus
Substrates and products: trimethylpyruvic acid + NADH + NH3 + H+ -> L-tert-leucine + NAD+ + H2O
Cofactors: NADH
pH optimum: 8
Temperature optimum: 25 °C

Chiriac, M.; Lupan, I.; Bucurenci, N.; Popescu, O.; Palibroda, N. Stereoselective synthesis of L-[15N] amino acids with glucose dehydrogenase and galactose mutarotase as NADH regenerating system (2008), J. Labelled Compd. Radiopharm., 51, 171-174.
Organisms: Geobacillus stearothermophilus
Protein: ldh (P13154)
Substrates and products: alpha-keto beta-methylvalerate + NH3 + NADH + H+ -> L-isoleucine + H2O + NAD+ (yield: 95%); alpha-ketocaproate + NH3 + NADH + H+ -> L-norleucine + H2O + NAD+ (yield: 80%); alpha-ketoisocaproate + NH3 + NADH + H+ -> L-leucine + H2O + NAD+ (yield: 92.5%); alpha-ketoisovalerate + NH3 + NADH + H+ -> L-valine + H2O + NAD+ (yield: 90%); alpha-ketovalerate + NH3 + NADH + H+ -> L-norvaline + H2O + NAD+ (yield: 92%)
Cofactors: NADH
pH optimum: 8 (assay at)
Temperature optimum: 30 °C (assay at)
Cloning: overexpressed in Escherichia coli
Application: biotechnology (an efficient stereospecific enzymatic synthesis of L-valine, L-leucine, L-norvaline, L-norleucine and L-isoleucine from the corresponding alpha-keto acids by coupling the reactions catalysed by leucine dehydrogenase and glucose dehydrogenase/galactose mutarotase. Giving high yields of L-amino acids, the procedure is economical and easy to perform and to monitor at a synthetically useful scale (1-10 g))
Names used: LeuDH

Li, H.; Zhu, D.; Hyatt, B.A.; Malik, F.M.; Biehl, E.R.; Hua, L. Cloning, protein sequence clarification, and substrate specificity of a leucine dehydrogenase from Bacillus sphaericus ATCC4525 (2008), Appl. Biochem. Biotechnol., 158, 343-351.
Organisms: Lysinibacillus sphaericus, Lysinibacillus sphaericus ATCC 4525
Protein: strain ATCC4525 [Lysinibacillus sphaericus, Lysinibacillus sphaericus ATCC 4525]
Substrates and products: 2-oxobutanoate + NH3 + NADH <=> L-2-aminobutanoate + H2O + NAD+ (11% activity 2-oxobutanoate compared to 4-methyl-2-oxopentanoate) [Lysinibacillus sphaericus]; 2-oxohexanoate + NH3 + NADH <=> L-norleucine + H2O + NAD+ [Lysinibacillus sphaericus]; 2-oxopentanoate + NH3 + NADH <=> L-norvaline + H2O + NAD+ (25% activity with 2-oxopentanoate compared to 4-methyl-2-oxopentanoate) [Lysinibacillus sphaericus]; 3-methyl-2-oxopentanoate + NH3 + NADH <=> L-Ile + H2O + NAD+ (64% activity with 3-methyl-2-oxopentanoate compared to 4-methyl-2-oxopentanoate) [Lysinibacillus sphaericus]; 4-methyl-2-oxopentanoate + NH3 + NADH <=> L-Leu + H2O + NAD+ (100% activity with 4-methyl-2-oxopentanoate) [Lysinibacillus sphaericus]; 4-methylthio-2-oxobutyrate + NH3 + NADH <=> L-Met + H2O + NAD+ (19% activity with 4-methylthio-2-oxobutyrate compared to 4-methyl-2-oxopentanoate) [Lysinibacillus sphaericus]; L-2-aminobutanoate + H2O + NAD+ <=> 2-oxobutanoate + NH3 + NADH + H+ (5.7% activity wit L-2-aminobutanoate compared to L-Leu) [Lysinibacillus sphaericus, Lysinibacillus sphaericus ATCC 4525]; L-Ala + H2O + NAD+ <=> 2-oxopropanoate + NH3 + NADH (3.4% activity with L-Ala compared to L-Leu) [Lysinibacillus sphaericus]; L-Ile + H2O + NAD+ <=> 3-methyl-2-oxopentanoate + NH3 + NADH (72.4% activity with L-Ile compared to L-Leu) [Lysinibacillus sphaericus, Lysinibacillus sphaericus ATCC 4525]; L-Leu + H2O + NAD+ <=> 4-methyl-2-oxopentanoate + NH3 + NADH (100% activity with L-Leu) [Lysinibacillus sphaericus, Lysinibacillus sphaericus ATCC 4525]; L-Met + H2O + NAD+ <=> 4-methylthio-2-oxobutyrate + NH3 + NADH + H+ (1.2% activity with L-Met compared to L-Leu) [Lysinibacillus sphaericus]; L-norleucine + H2O + NAD+ <=> 2-oxohexanoate + NH3 + NADH [Lysinibacillus sphaericus]; L-norvaline + H2O + NAD+ <=> 2-oxopentanoate + NH3 + NADH (36.8% activity with L-norvaline compared to L-Leu) [Lysinibacillus sphaericus, Lysinibacillus sphaericus ATCC 4525]; no activity with L-Cys, L-Phe, 2-oxo-3-phenylpropionic acid, 3-(2'-nitrophenyl)-2-oxopropionic acid, and 3-(3'-indolyl)-2-oxopropionic acid [Lysinibacillus sphaericus, Lysinibacillus sphaericus ATCC 4525]
Cofactors: NAD+ [Lysinibacillus sphaericus]
KM: 0.38 mM for 3-methyl-2-oxopentanoate (in 100 mM glycine-KCl-KOH buffer (pH 10), at 25°C) [Lysinibacillus sphaericus]; 0.78 mM for L-Ile (in 100 mM glycine-KCl-KOH buffer (pH 10), at 25°C) [Lysinibacillus sphaericus]; 0.98 mM for L-norvaline (in 100 mM glycine-KCl-KOH buffer (pH 10), at 25°C) [Lysinibacillus sphaericus]; 1.08 mM for 2-oxopentanoate (in 100 mM glycine-KCl-KOH buffer (pH 10), at 25°C) [Lysinibacillus sphaericus]; 1.12 mM for L-Leu (in 100 mM glycine-KCl-KOH buffer (pH 10), at 25°C) [Lysinibacillus sphaericus]; 1.27 mM for L-norleucine (in 100 mM glycine-KCl-KOH buffer (pH 10), at 25°C) [Lysinibacillus sphaericus]; 1.55 mM for 4-methyl-2-oxopentanoate (in 100 mM glycine-KCl-KOH buffer (pH 10), at 25°C) [Lysinibacillus sphaericus]
kcat: 0.18 s-1 for L-norleucine (in 100 mM glycine-KCl-KOH buffer (pH 10), at 25°C) [Lysinibacillus sphaericus]; 1.53 s-1 for L-norvaline (in 100 mM glycine-KCl-KOH buffer (pH 10), at 25°C) [Lysinibacillus sphaericus]; 3.31 s-1 for L-Ile (in 100 mM glycine-KCl-KOH buffer (pH 10), at 25°C) [Lysinibacillus sphaericus]; 10.83 s-1 for L-Leu (in 100 mM glycine-KCl-KOH buffer (pH 10), at 25°C) [Lysinibacillus sphaericus]; 27.63 s-1 for 3-methyl-2-oxopentanoate (in 100 mM glycine-KCl-KOH buffer (pH 10), at 25°C) [Lysinibacillus sphaericus]; 47.69 s-1 for 2-oxopentanoate (in 100 mM glycine-KCl-KOH buffer (pH 10), at 25°C) [Lysinibacillus sphaericus]; 99.38 s-1 for 4-methyl-2-oxopentanoate (in 100 mM glycine-KCl-KOH buffer (pH 10), at 25°C) [Lysinibacillus sphaericus]
Specific activity: 6.27 µmol/min/mg (enzyme from cell-free extract, using L-Leu as substrate) [Lysinibacillus sphaericus]; 12.19 µmol/min/mg (enzyme after Ni-NTA agaose gel purification, using L-Leu as substrate) [Lysinibacillus sphaericus]
Stability: the specific activity is increased nearly two times by Ni-NTA agarose gel purification [Lysinibacillus sphaericus]
Storage: 4°C, purified enzyme without any stabilizer, 1 month, barely changed activity [Lysinibacillus sphaericus]
Cloning: expressed in Escherichia coli Rosetta 2(DE3)pLysS cells [Lysinibacillus sphaericus]
Purification: Ni-NTA agarose gel chromatography [Lysinibacillus sphaericus]
Names used: LeuDH [Lysinibacillus sphaericus]